Left side:
- a 1-(9Z-octadecenoyl)-2-acyl-sn-glycero-3-phosphocholine [1-oleoyl-2-acyl-sn-glycero-3-phosphocholine]: CHEBI:78421; formula C27H51NO8PR, charge 0; SMILES *C(=O)O[C@H](COC(=O)CCCCCCC/C=C\CCCCCCCC)COP(=O)([O-])OCC[N+](C)(C)C
- H2O [water]: CHEBI:15377; formula H2O, charge 0; SMILES O
Right side:
- 1-(9Z-octadecenoyl)-sn-glycero-3-phosphocholine [1-O-oleoyl-sn-glycero-3-phosphocholine]: CHEBI:28610; formula C26H52NO7P, charge 0; SMILES CCCCCCCC/C=C\CCCCCCCC(=O)OC[C@@H](O)COP(=O)([O-])OCC[N+](C)(C)C
- a fatty acid [fatty acid anion]: CHEBI:28868; formula CO2R, charge -1; SMILES *C(=O)[O-]
- H(+) [hydron]: CHEBI:15378; formula H, charge 1; SMILES [H+]
Reaction SMILES (left to right): *C(=O)O[C@H](COC(=O)CCCCCCC/C=C\CCCCCCCC)COP(=O)([O-])OCC[N+](C)(C)C.[H]O[H]>>CCCCCCCC/C=C\CCCCCCCC(=O)OC[C@@H](O)COP(=O)([O-])OCC[N+](C)(C)C.*C(=O)[O-].[H+]
Status: approved, chemically balanced.

Enzymes curated in Swiss-Prot (1 proteins, 1 organisms):
- Saccharomyces cerevisiae (strain ATCC 204508 / S288c) (Baker's yeast): LPL1, Lipid droplet phospholipase 1 (Q08448; physiological direction left-to-right; experimental; PMID:25014274)

Literature: PMID:25014274

These participants make up RHEA:62036: a 1-(9Z-octadecenoyl)-2-acyl-sn-glycero-3-phosphocholine + H2O = 1-(9Z-octadecenoyl)-sn-glycero-3-phosphocholine + a fatty acid + H(+)
Gene Ontology function: GO:0004623 A2-type glycerophospholipase activity
Specific form of: a 1,2-diacyl-sn-glycero-3-phosphocholine + H2O = a 1-acyl-sn-glycero-3-phosphocholine + a fatty acid + H(+) (RHEA:15801)
